5-amino-6-(5-phosphoribosylamino)uracil reductase (RIB7, YBR153W, UniProt P33312); also called HTP reductase

Organism: Saccharomyces cerevisiae S288C
EC: 1.1.1.302
General function: Involved in 5-amino-6-(5-phosphoribosylamino)uracil reductase activity
Specific function: 5-amino-6-(5-phosphoribitylamino)uracil + NADP(+) = 5-amino-6-(5-phosphoribosylamino)uracil + NADPH

Pathways
Riboflavin metabolism (PW002443); Riboflavin metabolism (ec00740)

Reactions
2,5-Diamino-6-(1-D-ribosylamino)pyrimidin-4(3H)-one 5'-phosphate + NADH + hydron => 2,5-Diamino-6-(1-D-ribitylamino)pyrimidin-4(3H)-one 5'-phosphate + NAD
NADPH + hydron + 2,5-Diamino-4-hydroxy-6-(5-phosphoribosylamino)pyrimidine => NADP + 2,5-Diamino-6-(5-phosphono)ribitylamino-4(3H)-pyrimidinone

Metabolites
NAD; NADH; 2,5-Diamino-4-hydroxy-6-(5-phosphoribosylamino)pyrimidine; 5-Amino-6-(5'-phosphoribosylamino)uracil; 5-Amino-6-(5'-phosphoribitylamino)uracil; 2,5-Diamino-6-(5-phosphono)ribitylamino-4(3H)-pyrimidinone; NADPH; NADP; hydron; 2,5-Diamino-6-(1-D-ribosylamino)pyrimidin-4(3H)-one 5'-phosphate; 2,5-Diamino-6-(1-D-ribitylamino)pyrimidin-4(3H)-one 5'-phosphate

Gene Ontology
Function: 5-amino-6-(5-phosphoribosylamino)uracil reductase activity; catalytic activity; binding; nucleotide binding; oxidoreductase activity; oxidoreductase activity, acting on CH-OH group of donors; oxidoreductase activity, acting on the CH-OH group of donors, NAD or NADP as acceptor; NADP or NADPH binding
Process: metabolic process; nitrogen compound metabolic process; riboflavin metabolic process; riboflavin biosynthetic process

References
PMID 8488729, PMID 8203148, PMID 7813418, PMID 17322287